Curated chemical-gene interactions, Comparative Toxicogenomics Database
Organism: Rattus norvegicus

The compound results in decreased activity of protein:
- Dhcr24 (PMID 24085193)

Compound: 1-(1-(4-fluorophenyl)ethyl)-3-((3-methoxy-4-(4-methyl-1H-imidazol-1-yl)phenyl)methylene)-2-piperidinone (MeSH C555019)
